ArgR regulon
Caldicellulosiruptor saccharolyticus DSM 8903, RegPrecise 3

Biological process: Arginine biosynthesis
Effector: Arginine
Regulator family: ArgR
Regulator locus tag: Csac_1897
Regulog: ArgR - Thermoanaerobacterales
Regulator type: Transcription factor
Regulation mode: repressor (activator)
Size: 7 genes in 3 operons
Method: comparative genomics reconstruction; positions are relative to the first gene's start codon

Regulated operons:
Operon argC-argB
  Site: TTGTATTTTTATACAC at -71 (score 5.2)
  argC (Csac_1531): N-acetyl-gamma-glutamyl-phosphate reductase (EC 1.2.1.38)
  argB (Csac_1530): Acetylglutamate kinase (EC 2.7.2.8)
Operon carA-carB-argF
  Site: TTGTATTTTTATTCAT at -111 (score 5.2)
  carA (Csac_2227): Carbamoyl-phosphate synthase small chain (EC 6.3.5.5)
  carB (Csac_2228): Carbamoyl-phosphate synthase large chain (EC 6.3.5.5)
  argF (Csac_2229): Ornithine carbamoyltransferase (EC 2.1.3.3)
Operon argG-argH
  Site: TTGAATAATTATTCAT at -63 (score 5.4)
  argG (Csac_1814): Argininosuccinate synthase (EC 6.3.4.5)
  argH (Csac_1813): Argininosuccinate lyase (EC 4.3.2.1)
